Natural Composition and Biosynthetic Pathways of Alkaloids in Medicinal Dendrobium Species
Natural Composition and Biosynthetic Pathways of Alkaloids in Medicinal Dendrobium Species. Cheng Song, et al. Front Plant Sci. 2022;13:850949. PMC9121007, F4

A plausible biosynthesis pathway of pyrrolidine alkaloids. The dashed box represents the putative enzymes. The dashed arrow represents the speculated pathway. Ornithine decarboxylase (ODC), putrescine N-methyltransferase (PMT), primary amine: oxygen oxidoreductase (AOC), acetyl-CoA acetyltransferase (AACT). Under the catalysis of AOC, methylputrescine is deaminated and oxidized to produce the precursor 1-methylpyrrolinium.
